# S1a-S2a:*-R:C1b-C1b
KEGG reaction class RC00948 (atom-type changes at the reaction centre, the different atoms and the matched atoms)

[Substrate-product pairs]
- Glutathione / R-S-Glutathione

[Reactions]
- RX + Glutathione <=> Halide + R-S-Glutathione (R03522)
- Nitrile + Glutathione <=> Hydrogen cyanide + R-S-Glutathione (R08511)
- Sulfuric monoester + Glutathione <=> Sulfate + R-S-Glutathione (R08512)
- Hepatotoxins + Glutathione <=> R-S-Glutathione (R11905)

[Pathways]
- Glutathione metabolism (rn00480)
- Metabolic pathways (rn01100)

[Orthologs]
- glutathione S-transferase [EC:2.5.1.18] (K00799)
- prostaglandin-H2 D-isomerase / glutathione transferase [EC:5.3.99.2 2.5.1.18] (K04097)
- glutathione S-transferase kappa 1 [EC:2.5.1.18] (K13299)
- glutathione dehydrogenase/transferase [EC:1.8.5.1 2.5.1.18] (K21888)
- glutathione S-transferase P [EC:2.5.1.18] (K23790)
- glutathione transferase [EC:2.5.1.18] (K25210)
- glutathione dehydrogenase/transferase [EC:1.8.5.1 2.5.1.18] (K29001)
